penicillin-binding protein 1B (Penicillin-binding protein 1B, mrcB, UniProt P02919)

Organism: Escherichia coli K-12
EC: 2.4.1.129; 3.4.-.-
Copies in the complex: 2

Function:
Involved in catalytic activity. Cell wall formation. Synthesis of cross-linked peptidoglycan from the lipid intermediates. The enzyme has a penicillin-insensitive transglycosylase N-terminal domain (formation of linear glycan strands) and a penicillin-sensitive transpeptidase C-terminal domain (cross-linking of the peptide subunits).

Reactions catalysed:
2 ditrans,octacis-undecaprenyldiphospho-N-acetyl-(N-acetylglucosaminyl)muramoyl-L-alanyl-γ-D-glutamyl-meso-2,6-diaminopimeloyl-D-alanyl-D-alanine => Undecaprenyl diphosphate + Hydrogen Ion +  a peptidoglycan dimer (meso-diaminopimelate containing)
 a peptidoglycan dimer (meso-diaminopimelate containing) => D-Alanine + a peptidoglycan with D,D cross-links (meso-diaminopimelate containing)
2 Undecaprenyl-diphospho-N-acetylmuramoyl-(N-acetylglucosamine)-L-alanyl-D-glutaminyl-meso-2,6-diaminopimeloyl-D-alanyl-D-alanine =>  a peptidoglycan dimer (meso-diaminopimelate containing) + Undecaprenyl diphosphate + Hydrogen Ion